SUP2 (SGD:S000006778)
Organism: Saccharomyces cerevisiae S288C
Type: Gene Ontology causal activity model

Annotated activities:
- SUP2 acts in translational elongation [curator inference: PMID 9023104]
- SUP2 has triplet codon-amino acid adaptor activity [match to sequence model: PMID 9023104]
Other statements:
- SUP2 (located in cytosol) [curator inference: PMID 9023104]